a cis,cis-delta3,15-C34:2-[acp] (cpd28422) in ModelSEED biochemistry

formula C48H88N3O9PR2S, charge 0; SMILES *[NH2+][C@@H](COP(=O)([O-])OCC(C)(C)[C@@H](O)C(=O)NCCC(=O)NCCSC(=O)C/C=C\CCCCCCCCCC/C=C\CCCCCCCCCCCCCCCCCC)C(*)=O

Synonyms: cis-cis-D3-15-C34-2-ACPs

MetaCyc cis-cis-D3-15-C34-2-ACPs

Formed in:
- a trans-delta2-cis-delta15-C34:2-[acp] <=> a cis,cis-delta3,15-C34:2-[acp] (rxn26691)
Consumed in:
- Malonyl-acyl-carrierprotein- + a cis,cis-delta3,15-C34:2-[acp] <=> CO2 + Holo-ACP-Synthases + a cis,cis-delta5,17-3-oxo-C36:2-[acp] (rxn26587, EC 2.3.1.179)
- Malonyl-acyl-carrierprotein- + a cis,cis-delta3,15-C34:2-[acp] <=> CO2 + ACP + a cis,cis-delta5,17-3-oxo-C36:2-[acp] (rxn43878)